Organism: Burkholderia pseudomallei (strain 1710b)

Sub-pathway: isopentenyl diphosphate from 1-deoxy-D-xylulose 5-phosphate
Step 1 of 6: 1-deoxy-D-xylulose 5-phosphate reductoisomerase, gene dxr (BURPS1710b_2577), UniProt Q3JR34, EC 1.1.1.267
  1-deoxy-D-xylulose 5-phosphate + NADPH + H(+) => 2-C-methyl-D-erythritol 4-phosphate + NADP(+) [RHEA:13717]
  Cofactors: Mg(2+), Mn(2+)
  Function: Catalyzes the NADPH-dependent rearrangement and reduction of 1-deoxy-D-xylulose-5-phosphate (DXP) to 2-C-methyl-D-erythritol 4-phosphate (MEP).
  Evidence for the pathway: by sequence model
Step 2 of 6: 2-C-methyl-D-erythritol 4-phosphate cytidylyltransferase, gene ispD (BURPS1710b_2512), UniProt Q3JR99, EC 2.7.7.60
  2-C-methyl-D-erythritol 4-phosphate + CTP + H(+) = 4-CDP-2-C-methyl-D-erythritol + diphosphate [RHEA:13429]
  Function: Catalyzes the formation of 4-diphosphocytidyl-2-C-methyl-D-erythritol from CTP and 2-C-methyl-D-erythritol 4-phosphate (MEP).
  Evidence for the pathway: by sequence model
Step 3 of 6: 4-diphosphocytidyl-2-C-methyl-D-erythritol kinase, gene ispE (BURPS1710b_0755), UniProt Q3JW85, EC 2.7.1.148
  4-CDP-2-C-methyl-D-erythritol + ATP = 4-CDP-2-C-methyl-D-erythritol 2-phosphate + ADP + H(+) [RHEA:18437]
  Function: Catalyzes the phosphorylation of the position 2 hydroxy group of 4-diphosphocytidyl-2C-methyl-D-erythritol.
  Evidence for the pathway: by sequence model
Step 4 of 6: 2-C-methyl-D-erythritol 2,4-cyclodiphosphate synthase, gene ispF (BURPS1710b_2511), UniProt Q3JRA0, EC 4.6.1.12
  4-CDP-2-C-methyl-D-erythritol 2-phosphate = 2-C-methyl-D-erythritol 2,4-cyclic diphosphate + CMP [RHEA:23864]
  Cofactors: a divalent metal cation
  Evidence for the pathway: by sequence model
Step 5 of 6: 4-hydroxy-3-methylbut-2-en-1-yl diphosphate synthase (flavodoxin), gene ispG (BURPS1710b_2355), UniProt Q3JRQ3, EC 1.17.7.3
  (2E)-4-hydroxy-3-methylbut-2-enyl diphosphate + oxidized [flavodoxin] + H2O + 2 H(+) = 2-C-methyl-D-erythritol 2,4-cyclic diphosphate + reduced [flavodoxin] [RHEA:43604]
  Cofactors: [4Fe-4S] cluster
  Function: Converts 2C-methyl-D-erythritol 2,4-cyclodiphosphate (ME-2,4cPP) into 1-hydroxy-2-methyl-2-(E)-butenyl 4-diphosphate.
  Evidence for the pathway: by sequence model

Pathway: isopentenyl diphosphate biosynthesis via DXP pathway (isoprenoid biosynthesis) in Burkholderia pseudomallei (strain 1710b).
